trimethylamine N-oxide biosynthesis (MetaCyc pathway; reactions matched in BKMS-react)

- trimethylamine monooxygenase (EC 1.14.13.148) [Homo sapiens FMO1, FMO3; Mus musculus Fmo1, Fmo3]; flavin-containing monooxygenase (EC 1.14.13.8) [Homo sapiens FMO1, FMO3, FMO5; Mus musculus Fmo1, Fmo3, Fmo5]: N,N,N-trimethylamine + NADPH + H+ + O2 = N,N,N-trimethylamine N-oxide + NADP+ + H2O
   note: natural substrates
   ids: KEGG R05623; MetaCyc RXN-12900; SABIO-RK 12494; BRENDA BR49983
Gene names in square brackets are Swiss-Prot proteins with that EC number.